Polypeptide chain elongation in Campylobacter jejuni subsp. jejuni serotype O:6 (strain 81116 / NCTC 11828)

Class: Protein biosynthesis

Member: Elongation factor P, gene efp (C8J_0512), UniProt A8FKX4
  Location: Cytoplasm
  Function: Involved in peptide bond synthesis. Stimulates efficient translation and peptide-bond synthesis on native or reconstituted 70S ribosomes in vitro. Probably functions indirectly by altering the affinity of the ribosome for aminoacyl-tRNA, thus increasing their reactivity as acceptors for peptidyl transferase.
  Evidence for the pathway: by sequence model
